Curated chemical-gene interactions, Comparative Toxicogenomics Database
Organism: Homo sapiens

Interactions in context:
- the compound binds to and results in increased activity of DRD2 protein (PMID 10728880)
- the compound binds to and results in increased activity of DRD3 protein (PMID 10728880)

Compound: CGS 15855A (MeSH C051347)
